Reaction: 3 H(+) (MNXM1) + O2 (MNXM735438) + 2 NADPH (MNXM738702) + apigenin (MNXM879) = (2R,3S)-2,4',5,7-tetrahydroxyisoflavanone (MNXM2322) + 2 NADP(+) (MNXM5) + H2O (WATER)
Mass and charge balanced.
Compounds:
- H(+) (MNXM1; mnx:PROTON), H, charge 1, SMILES [H+]
- O2 (MNXM735438; chebi:15379), O2, charge 0, SMILES O=O
- NADPH (MNXM738702; chebi:57783), C21H26N7O17P3, charge -4, SMILES NC(=O)C1=CN([C@@H]2O[C@H](COP(=O)([O-])OP(=O)([O-])OC[C@H]3O[C@@H](N4C=NC5=C4N=CN=C5N)[C@H](OP(=O)([O-])[O-])[C@@H]3O)[C@@H](O)[C@H]2O)C=CC1
- apigenin (MNXM879; chebi:58470), C15H9O5, charge -1, SMILES O=C1C=C(C2=CC=C(O)C=C2)OC2=C1C(O)=CC([O-])=C2
- (2R,3S)-2,4',5,7-tetrahydroxyisoflavanone (MNXM2322; metacycM:CPD-3161), C15H12O6, charge 0, SMILES O=C1C2=C(O)C=C(O)C=C2O[C@@H](O)[C@@H]1C1=CC=C(O)C=C1
- NADP(+) (MNXM5; chebi:58349), C21H25N7O17P3, charge -3, SMILES NC(=O)C1=CC=C[N+]([C@@H]2O[C@H](COP(=O)([O-])OP(=O)([O-])OC[C@H]3O[C@@H](N4C=NC5=C4N=CN=C5N)[C@H](OP(=O)([O-])[O-])[C@@H]3O)[C@@H](O)[C@H]2O)=C1
- H2O (WATER; mnx:WATER), H2O, charge 0, SMILES [H]O[H]

The same reaction in each source database:
- KEGG: Apigenin + 2 NADPH + 2 H+ + Oxygen <=> 2-Hydroxy-2,3-dihydrogenistein + 2 NADP+ + H2O
- ModelSEED: 2 NADPH + O2 + 3 H+ + Apigenin = H2O + 2 NADP + 2-Hydroxy-2,3-dihydrogenistein

Names: apigenin,NADPH:oxygen oxidoreductase (isoflavanone-forming); R06792
EC numbers: 1.14.13.86 (Transferred entry: 1.14.13.136)
Source identifiers: KEGG R06792, ModelSEED rxn04607
MetaNetX MNXR149690
